Pathway: IMP biosynthesis via de novo pathway
Organism: Burkholderia ambifaria (strain ATCC BAA-244 / DSM 16087 / CCUG 44356 / LMG 19182 / AMMD) (Burkholderia cepacia (strain AMMD))

Class: Purine metabolism

Sub-pathway: 5-formamido-1-(5-phospho-D-ribosyl)imidazole-4-carboxamide from 5-amino-1-(5-phospho-D-ribosyl)imidazole-4-carboxamide (10-formyl THF route)
Step 1 of 1: Bifunctional purine biosynthesis protein PurH, gene purH (Bamb_0584), UniProt Q0BI80, EC 2.1.2.3, 3.5.4.10
  (6R)-10-formyltetrahydrofolate + 5-amino-1-(5-phospho-beta-D-ribosyl)imidazole-4-carboxamide = 5-formamido-1-(5-phospho-D-ribosyl)imidazole-4-carboxamide + (6S)-5,6,7,8-tetrahydrofolate [RHEA:22192]
  IMP + H2O = 5-formamido-1-(5-phospho-D-ribosyl)imidazole-4-carboxamide [RHEA:18445]
  Evidence for the pathway: by sequence model

Sub-pathway: IMP from 5-formamido-1-(5-phospho-D-ribosyl)imidazole-4-carboxamide
Step 1 of 1: Bifunctional purine biosynthesis protein PurH, gene purH (Bamb_0584), UniProt Q0BI80, EC 2.1.2.3, 3.5.4.10
  (6R)-10-formyltetrahydrofolate + 5-amino-1-(5-phospho-beta-D-ribosyl)imidazole-4-carboxamide = 5-formamido-1-(5-phospho-D-ribosyl)imidazole-4-carboxamide + (6S)-5,6,7,8-tetrahydrofolate [RHEA:22192]
  IMP + H2O = 5-formamido-1-(5-phospho-D-ribosyl)imidazole-4-carboxamide [RHEA:18445]
  Evidence for the pathway: by sequence model

Sub-pathway: N(2)-formyl-N(1)-(5-phospho-D-ribosyl)glycinamide from N(1)-(5-phospho-D-ribosyl)glycinamide (formate route)
Step 1 of 1: Formate-dependent phosphoribosylglycinamide formyltransferase, gene purT (Bamb_2358), UniProt Q0BD59, EC 6.3.1.21
  N(1)-(5-phospho-beta-D-ribosyl)glycinamide + formate + ATP => N(2)-formyl-N(1)-(5-phospho-beta-D-ribosyl)glycinamide + ADP + phosphate + H(+) [RHEA:24829]
  Evidence for the pathway: by sequence model

Sub-pathway: 5-amino-1-(5-phospho-D-ribosyl)imidazole from N(2)-formyl-N(1)-(5-phospho-D-ribosyl)glycinamide
Step 2 of 2: Phosphoribosylformylglycinamidine cyclo-ligase, gene purM (Bamb_0655), UniProt Q0BI09, EC 6.3.3.1
  2-formamido-N(1)-(5-O-phospho-beta-D-ribosyl)acetamidine + ATP = 5-amino-1-(5-phospho-beta-D-ribosyl)imidazole + ADP + phosphate + H(+) [RHEA:23032]
  Location: Cytoplasm
  Evidence for the pathway: by sequence model
